Reaction: octanoyl-CoA (MNXM1093479) + Electron-transferring flavoprotein (MNXM2228) = CO2 (MNXM13) + Reduced electron-transferring flavoprotein (MNXM162270) + trans-Hept-2-enoyl-CoA (MNXM165191)
Not balanced or not checked.

The same reaction in each source database:
- SABIO-RK: Octanoyl-CoA + Electron-transferring flavoprotein = CO2 + Reduced electron-transferring flavoprotein + trans-Hept-2-enoyl-CoA

Names: glutaryl-CoA dehydrogenase (ETF)
EC numbers: 1.3.8.6 (glutaryl-CoA dehydrogenase (ETF))
Source identifiers: SABIO-RK 10473
MetaNetX MNXR129748
